CDC7
Organism: Homo sapiens
Modification: phosphorylation
Protein name: Cell division cycle 7-related protein kinase

Substrates and sites (the sources may list a subunit or partner of the modifying enzyme):
- AURKB: Thr236 [PhosphoSite]
- CDC7: Ser216 [PhosphoSite]; Ser239 [PhosphoSite]; Ser277 [PhosphoSite]; Ser285 [PhosphoSite]; Ser296 [PhosphoSite]; Ser297 [PhosphoSite]; Ser318 [PhosphoSite]
- CLSPN: Ser67 [PhosphoSite]; Ser110 [PhosphoSite]; Ser260 [PhosphoSite]; Ser265 [PhosphoSite]; Ser704 [PhosphoSite]; Ser721 [PhosphoSite]; Ser744 [PhosphoSite]; Ser1129 [PhosphoSite]; Ser1147 [PhosphoSite]
- DBF4: Thr273 [PhosphoSite]; Thr281 [PhosphoSite]; Ser312 [PhosphoSite]
- DTD1: Ser179 [PhosphoSite, SIGNOR; PMID 25258324]; Ser181 [PhosphoSite, SIGNOR; PMID 25258324]; Ser182 [PhosphoSite, SIGNOR; PMID 25258324]; Thr187 [PhosphoSite, SIGNOR; PMID 25258324]; Ser194 [PhosphoSite, SIGNOR; PMID 25258324]; Ser196 [PhosphoSite, SIGNOR; PMID 25258324]; Ser197 [PhosphoSite, SIGNOR; PMID 25258324]; Ser204 [PhosphoSite]; Ser205 [PhosphoSite]
- MCM2: Ser4 [HPRD, KEA, PhosphoSite; PMID 16864800]; Ser5 [HPRD, PhosphoSite, SIGNOR; PMID 19647517]; Ser7 [HPRD, KEA, PhosphoSite; PMID 16864800]; Ser13 [SIGNOR; PMID 16446360]; Ser27 [HPRD, PhosphoSite, SIGNOR, phosphoELM; PMID 16446360, 16899510]; Ser31 [HPRD, KEA, PhosphoSite, phosphoELM; PMID 18286467]; Ser40 [HPRD, KEA, PhosphoSite, RLIMS-P, SIGNOR, Sparser, dbPTM, phosphoELM; PMID 16446360, 19647517, 24902048, 17062569, 17081983, 18669648]; Ser41 [HPRD, KEA, PhosphoSite, RLIMS-P, SIGNOR, phosphoELM; PMID 16446360, 16899510, 24902048]; Ser53 [HPRD, KEA, PhosphoSite, SIGNOR, Sparser, dbPTM, phosphoELM; PMID 16446360, 19647517, 26167883, 16899510, 17062569, 18669648]; Thr59 [KEA; PMID 16864800]; Ser108 [HPRD, KEA, PhosphoSite, SIGNOR, Sparser, phosphoELM; PMID 16446360, 19647517, 24902048, 30062004]; Ser139 [HPRD, KEA, PhosphoSite, SIGNOR, phosphoELM; PMID 16899510, 16446360]; Ser220 [KEA, PhosphoSite; PMID 18286467]
- MFAP1: Ser116 [PhosphoSite]
- NCL: Thr76 [PhosphoSite]; Thr121 [PhosphoSite]
- NPM1: Ser137 [PhosphoSite]; Thr199 [PhosphoSite]
- PSIP1: Ser206 [HPRD, PhosphoSite, SIGNOR; PMID 7231784]
- RAD18: Ser434 [PhosphoSite, SIGNOR; PMID 21098111]
- TOP2A: Ser1213 [PhosphoSite]; Ser1525 [PhosphoSite]